Protoporphyrin-IX biosynthesis in Mycobacterium tuberculosis (strain ATCC 25618 / H37Rv)

Class: Porphyrin-containing compound metabolism

Sub-pathway: 5-aminolevulinate from L-glutamyl-tRNA(Glu)
Step 1 of 2: Glutamyl-tRNA reductase, gene hemA (Rv0509), UniProt P9WMP7, EC 1.2.1.70
  (S)-4-amino-5-oxopentanoate + tRNA(Glu) + NADP(+) = L-glutamyl-tRNA(Glu) + NADPH + H(+) [RHEA:12344]
  Function: Catalyzes the NADPH-dependent reduction of glutamyl-tRNA(Glu) to glutamate 1-semialdehyde (GSA).
  Evidence for the pathway: by sequence model
Step 2 of 2: Glutamate-1-semialdehyde 2,1-aminomutase, gene hemL (Rv0524), UniProt P9WMN9, EC 5.4.3.8
  (S)-4-amino-5-oxopentanoate = 5-aminolevulinate [RHEA:14265]
  Cofactors: pyridoxal 5'-phosphate
  Location: Cytoplasm

Sub-pathway: coproporphyrinogen-III from 5-aminolevulinate
Step 1 of 4: Delta-aminolevulinic acid dehydratase, gene hemB (Rv0512), UniProt P9WMP5, EC 4.2.1.24
  2 5-aminolevulinate = porphobilinogen + 2 H2O + H(+) [RHEA:24064]
  Function: Catalyzes an early step in the biosynthesis of tetrapyrroles. Binds two molecules of 5-aminolevulinate per subunit, each at a distinct site, and catalyzes their condensation to form porphobilinogen (By similarity).
Step 2 of 4: Porphobilinogen deaminase, gene hemC (Rv0510), UniProt P9WMP3, EC 2.5.1.61
  4 porphobilinogen + H2O = hydroxymethylbilane + 4 NH4(+) [RHEA:13185]
  Cofactors: dipyrromethane
Step 4 of 4: Uroporphyrinogen decarboxylase, gene hemE (Rv2678c), UniProt P9WFE1, EC 4.1.1.37
  uroporphyrinogen III + 4 H(+) = coproporphyrinogen III + 4 CO2 [RHEA:19865]
  Location: Cytoplasm
  Function: Catalyzes the decarboxylation of four acetate groups of uroporphyrinogen-III to yield coproporphyrinogen-III.
  Evidence for the pathway: by sequence model
